LexA regulon
Comamonas testosteroni KF-1, RegPrecise 3

Biological process: SOS response
Effector: DNA damage
Regulator family: LexA
Regulator locus tag: CtesDRAFT_1157
Regulog: LexA - Comamonadaceae
Regulator type: Transcription factor
Regulation mode: repressor
Size: 11 genes in 5 operons
Method: comparative genomics reconstruction; positions are relative to the first gene's start codon

Regulated operons:
- lexA. Sites: AACTGATTAAAAATACAGGT at -67 (score 5.6); TACTGGATGAACACACAGTA at -48 (score 5.6). Genes: lexA (CtesDRAFT_1157): SOS-response repressor and protease LexA (EC 3.4.21.88).
- PF08774-PF06733. Site: AGCTGTATGAAAATACAGGT at -6 (score 5.6). Genes: PF08774 (CtesDRAFT_1895): Hypothetical protein, restriction endonuclease-like VRR-NUC domain; PF06733 (CtesDRAFT_1894): DinG family ATP-dependent helicase CPE1197.
- imuA-imuB-dnaE2. Site: GACTGTATATTTGTACAGTA at -35 (score 5.6). Genes: imuA (CtesDRAFT_1921): Predicted RecA/RadA recombinase; imuB (CtesDRAFT_1920): DNA polymerase-like protein PA0670; dnaE2 (CtesDRAFT_1919): DNA polymerase III alpha subunit (EC 2.7.7.7).
- parE-yjbJ-parC. Site: AACTGTGAATTTATCCAGCT at -52 (score 4.4). Genes: parE (CtesDRAFT_5182): Topoisomerase IV subunit B (EC 5.99.1.-); yjbJ (CtesDRAFT_5183): Conserved hypothetical protein, similar to lytic transglycosylase; parC (CtesDRAFT_5184): Topoisomerase IV subunit A (EC 5.99.1.-).
- recA-recX. Site: TACTGTTCAAGCATCCAGCC at -76 (score 4.3). Genes: recA (CtesDRAFT_3877): Recombinase A; recX (CtesDRAFT_3876): Regulatory protein RecX.
